Organism: Vaccinia virus Tian Tan
Specific function: Scaffold protein which forms a transitory spherical honeycomb lattice providing curvature and rigidity to the convex membrane of crescent and immature virions (IV). This association occurs concomitantly with viral membrane formation. Targeted by the drug rifampicin, which prevents the formation of this lattice, and hence virus morphogenesis. In the presence of rifampicin, irregularly shaped membranes that lack the honeycomb layer accumulate around areas of electron-dense viroplasm. This layer is lost from virions during maturation from IV to mature virion (MV), through the proteolysis of A17 N-terminus (By similarity).
Domains: Pox_Rif (PF03340)

Associated metabolites:
Rifampicin

Gene Ontology:
Biological process: response to antibiotic
Cellular component: membrane

Protein: Scaffold protein D13 (gene OPG125, UniProt Q77TJ4, HMDBP14178); also called 62 kDa protein, Rifampicin resistance protein